Organism: Actinobacillus pleuropneumoniae serotype 3 (strain JL03)

Sub-pathway: 7,8-dihydroneopterin triphosphate from GTP
Step 1 of 1: GTP cyclohydrolase 1, gene folE (APJL_0915), UniProt B0BPI8, EC 3.5.4.16
  GTP + H2O = 7,8-dihydroneopterin 3'-triphosphate + formate + H(+) [RHEA:17473]
  Evidence for the pathway: by sequence model

Pathway: 7,8-dihydroneopterin triphosphate biosynthesis (cofactor biosynthesis) in Actinobacillus pleuropneumoniae serotype 3 (strain JL03).
